Pathway figure: Preliminary mechanism studies and possible mechanism
Paper: Bottom-up modular synthesis of well-defined oligo(arylfuran)s. Yang Chen, et al. Nat Commun. 2021;12:6165. PMC8546054, F3

Caption: a, b Control experiments. c Proposed reaction pathway. PMP = p-MeO-C6H4.
